2,4,6-trimethyl-tetracosyl-CoA (cpd35037) in ModelSEED biochemistry

formula C48H84N7O17P3S, charge -4, mass 1156.21; SMILES CCCCCCCCCCCCCCCCCC[C@H](C)C[C@H](C)C[C@H](C)C(=O)SCCNC(=O)CCNC(=O)[C@H](O)C(C)(C)COP(=O)([O-])OP(=O)([O-])OC[C@H]1O[C@@H](n2cnc3c(N)ncnc32)[C@H](O)[C@@H]1OP(=O)([O-])[O-]; InChIKey LDHXBVBUURJVEO-AHGXZKOZSA-J

Synonyms: C27-mycolipanoyl-CoA

MetaCyc CPD-18586

Formed in:
- ATP + CoA + 2,4,6-trimethyl-tetracosanoate <=> PPi + AMP + 2,4,6-trimethyl-tetracosyl-CoA (rxn42802, EC 6.2.1.M2)
Consumed in:
- O2 + Donor-H2 + 2,4,6-trimethyl-tetracosyl-CoA <=> 2 H2O + Acceptor + (E)-2,4,6-trimethyltetracos-2-enoyl-CoA (rxn42814)